Cyp18a1, Cytochrome P450-18a1 (Drosophila melanogaster)

Lipid-related gene in the LIPID MAPS Proteome Database (LMP008875). Gene ID 32858. UniProt Q95078.

Synonyms: 181H6T; 18a1; CG6816; CT20826; cyp18; Cyp18; CYP18; cyp18a1; Cyp18A1; CYP18A1-Dm; Cyt-P450-17C; CytP450; Dmel\CG6816; Eig17-1; ESTS:181H6T; P-450; P450
Alternate names: CG6816-PA; CG6816-PB; Cyp18a1-PA; Cyp18a1-PB; cytochrome P450 17C; cytochrome P450-18a1
Map Location: 17D1-17D1
EC Number: 1.14.-.-
Cofactor: Name=heme; Xref=ChEBI:CHEBI:30413; Evidence={ECO:0000250};
Function: Probably involved in steroid hormones biosynthesis. {ECO:0000269 PubMed:9256362}.
Induction: By 20-hydroxyecdysone during the three larval stages, at pupariation and in pupae. {ECO:0000269 PubMed:9256362}.
Similarity: Belongs to the cytochrome P450 family. {ECO:0000305}.
Subcellular Location: Endoplasmic reticulum membrane {ECO:0000305}; Single-pass membrane protein {ECO:0000305}. Microsome membrane {ECO:0000305}; Single-pass membrane protein {ECO:0000305}.
Tissue Specificity: Expressed in body wall (epidermal and muscle cells) and mid-and hind-gut. {ECO:0000269 PubMed:9256362}.
KEGG pathways: Insect hormone biosynthesis
Reactome pathways: Aflatoxin activation and detoxification; Methylation; Synthesis of epoxy (EET) and dihydroxyeicosatrienoic acids (DHET)
GO function: heme binding (IEA); iron ion binding (IEA); oxidoreductase activity, acting on paired donors, with incorporation or reduction of molecular oxygen (IEA); steroid hydroxylase activity (IDA)
GO process: chorion-containing eggshell formation (IMP); ecdysteroid catabolic process (IMP); imaginal disc-derived leg morphogenesis (IMP); metamorphosis (IMP); prepupal development (IMP); pupation (IMP)
GO component: endoplasmic reticulum (IEA); integral component of membrane (IEA)
Domains: Cytochrome P450; Cytochrome P450, E-class, group I; Cytochrome P450, conserved site